Relations of Homo sapiens SLC35D1 in Recon X, through Pathway Commons
Pathway Commons derived these pairs by rule from the database's reactions. Any PMIDs belong to those reactions, and may not test the pair.

SLC35D1 catalyses a step that follows the step catalysed by CMPK1 [PMID 10462544, 11322953, 11912132]; DPAGT1 [PMID 11322953]; ENPP1 [PMID 11322953]; ENPP2 [PMID 11322953]; GALE [PMID 11322953]; SLC35A2 [PMID 8889805, 9010752, 9399569, 9562625, 11322953, 11784306]; SLC35A3 [PMID 1730575, 3093474, 10393322, 11322953, 15082721, 15607426 and 1 more]; SLC35B4 [PMID 1730575, 3093474, 10393322, 11322953, 15082721, 15607426 and 1 more]; SLC35D2 [PMID 1730575, 3093474, 10393322, 11322953, 15082721, 15607426 and 1 more]; UCK1 [PMID 8812458, 11306702, 11322953, 12199906]; UCK2 [PMID 8812458, 11306702, 11322953, 12199906]; UGDH [PMID 9296457, 9737970, 11322953, 15044486, 17952091, 19508970].
SLC35D1 catalyses a step that precedes the step catalysed by CMPK1 [PMID 10462544, 11322953, 11912132]; GALE [PMID 11322953]; HAS2 [PMID 8651928, 8798477, 8798544, 9083017, 11322953, 12512858]; HAS3 [PMID 8651928, 8798477, 8798544, 9083017, 11322953, 12512858]; NT5C3A [PMID 11322953, 11795870]; SLC35A2 [PMID 8889805, 9010752, 9399569, 9562625, 11322953, 11784306]; SLC35A3 [PMID 1730575, 3093474, 10393322, 11322953, 15082721, 15607426 and 1 more]; SLC35B4 [PMID 1730575, 3093474, 10393322, 11322953, 15082721, 15607426 and 1 more]; SLC35D2 [PMID 1730575, 3093474, 10393322, 11322953, 15082721, 15607426 and 1 more]; UGT1A1 [PMID 1339448, 1634050, 1634606, 2229315, 2627761, 3082969 and 24 more]; UGT1A10 [PMID 1339448, 1503811, 2229315, 2627761, 3090812, 3988241 and 21 more]; UGT1A4 [PMID 1339448, 1634050, 1898728, 2229315, 2627761, 3082969 and 24 more]; UGT1A5 [PMID 1339448, 2229315, 2627761, 3090812, 3988241, 7263841 and 14 more]; UGT2B10 [PMID 1339448, 2229315, 2627761, 3090812, 3988241, 7263841 and 14 more]; UGT2B11 [PMID 1339448, 1352209, 2229315, 2249376, 2627761, 3090812 and 20 more]; UGT2B15 [PMID 1339448, 2229315, 2627761, 3090812, 3988241, 7263841 and 14 more]; UGT2B17 [PMID 1339448, 2229315, 2627761, 3090812, 3988241, 7263841 and 18 more]; UGT2B28 [PMID 1339448, 2229315, 2627761, 3090812, 3988241, 7263841 and 18 more]; UGT2B4 [PMID 1339448, 2229315, 2627761, 3090812, 3988241, 7263841 and 17 more]; UGT2B7 [PMID 1339448, 2229315, 2627761, 3090812, 3988241, 7263841 and 18 more].
SLC35D1 controls transport of the chemical UDP-N-acetyl-D-galactosamine(2-) [PMID 11322953]; UDP-alpha-D-glucuronate(3-) [PMID 11322953]; uridine 5'-monophosphate(2-) [PMID 11322953].